Protein: Stat2 (signal transducer and activator of transcription 2)
Species: Mus musculus
Database: PhosphoSitePlus regulatory sites
Protein type: DNA-binding; Transcription factor
UniProt: Q9WVL2

Modified sites with a known effect (1):
- T403 phosphorylation: IWDFGFLtLVEQRAV | domain STAT_bind | process: signaling pathway regulation | note: IFN-1 signaling; regulates antiviral defense | PMID 32759968
